Altered expression of cell cycle genes
Key event 2202, AOP-Wiki

Level of organisation: Molecular
Upstream events: Agonism, Retinoic acid receptor
Downstream events: Decreased proliferation of cortical neural progenitor cells

Part of:
- Retinoic acid receptor agonism during neurodevelopment leading to impaired learning and memory (AOP 520, as key event)
- Retinoic acid receptor agonism during neurodevelopment leading to microcephaly (AOP 523, as key event)
- Glucocorticoid receptor (GR) activation during development leads to cognitive function (COG) decrease (AOP 581, as key event)

How it works:
The eukaryotic cell cycle is divided into phases, comprising the interphase (G1, S, and G2) and the mitotic (M) phase. Under certain conditions, cells can exit the cycle and reversibly enter a state of quiescence (the G0 phase), terminally differentiate or enter a senescent state (Kumari and Jat 2021).
During cell division, the cells can progress through the cycle if they pass three major checkpoints (in G1-to-S, G2-to-M and M-to-G1), which ensure that the resulting daughter cells are healthy. The passage through successive phases is driven by cyclins and cyclin-dependent kinase (CDK) complexes (Murray, 2004). Cyclins are divided into 4 groups (A-, B-, D-, and E-cyclins) and CDKs include at least 11 proteins (Murray, 2004; Hochegger et al., 2008; Malumbres, 2009). However, there are two different perspectives as to how the cyclin-Cdk complexes temporally regulate events during the cell cycle (Hochegger et al., 2008). One model asserts that the correct completion of the S and M phases is brought about through different biochemical activities of cyclin-cdk heterodimers associated with each phase. In this view, the various cyclin-CDK complexes appear in a specific temporal sequence and target different substrates to drive progression through the cell cycle (van den Heuvel and Harlow, 1993; Sherr, 1993; Pagliuca et al., 2011). On the other hand, a second model proposes that it is the progressive increase in total CDK cell activity that drives the cell cycle, rather than CDK substrate specificity. In this view, substrates in the DNA replication phase are phosphorylated at a lower total CDK activity level than substrates in the mitotic phase (Swaffer et al., 2016). Recently, Basu et al., have reconciled these two opposing perspectives into a unitary framework which proposes a quantitative view of core CDK cell cycle control with a minor qualitative element (Basu et al., 2022). Using phosphoproteomics to study in vivo CDK activity in fission yeast, the authors show that cyclin-CDK complexes are not completely specialised for either S or M phase, and that increasing the CDK activity of S phase dimers is sufficient to carry out mitosis (Basu et al., 2022).

How it is measured or detected:
How it is measured or detected
Expression of cyclins and Cdks at various phases of the cell cycle can be performed at the transcript or protein level. The mRNA content of specific cyclins and Cdks can be measured using qPCR, or in the context of a more global analysis using microarray or RNAseq methods (see for e.g. Karsten et al., 2003; Kowalczyk et al., 2015; Cheroni et al., 2022). The protein amount of individual Cdks, cyclins, as well as their phosphorylated forms can be detected using immunodetection methods such as western blotting or enzyme-linked immunosorbent assays (ELISAs), as well as through mass spectrometric approaches (see for e.g. Frisa and Jacobberger, 2009; Basu et al., 2022).

References:
1. Kumari R, Jat P. Mechanisms of Cellular Senescence: Cell Cycle Arrest and Senescence Associated Secretory Phenotype. Front Cell Dev Biol. 2021;9:645593.
2. Murray AW. Recycling the cell cycle: cyclins revisited. Cell. 2004;116(2):221-34.
3. Hochegger H, Takeda S, Hunt T. Cyclin-dependent kinases and cell-cycle transitions: does one fit all? Nat Rev Mol Cell Biol. 2008;9(11):910-6.
4. Malumbres M, Harlow E, Hunt T, Hunter T, Lahti JM, Manning G, et al. Cyclin-dependent kinases: a family portrait. Nat Cell Biol. 2009;11(11):1275-6.
5. van den Heuvel S, Harlow E. Distinct roles for cyclin-dependent kinases in cell cycle control. Science. 1993;262(5142):2050-4.
6. Sherr CJ. Mammalian G1 cyclins. Cell. 1993;73(6):1059-65.
7. Pagliuca FW, Collins MO, Lichawska A, Zegerman P, Choudhary JS, Pines J. Quantitative proteomics reveals the basis for the biochemical specificity of the cell-cycle machinery. Mol Cell. 2011;43(3):406-17.
8. Swaffer MP, Jones AW, Flynn HR, Snijders AP, Nurse P. CDK Substrate Phosphorylation and Ordering the Cell Cycle. Cell. 2016;167(7):1750-61.e16.
9. Basu S, Greenwood J, Jones AW, Nurse P. Core control principles of the eukaryotic cell cycle. Nature. 2022;607(7918):381-6.
10. Karsten SL, Kudo LC, Jackson R, Sabatti C, Kornblum HI, Geschwind DH. Global analysis of gene expression in neural progenitors reveals specific cell-cycle, signaling, and metabolic networks. Dev Biol. 2003;261(1):165-82.
11. Kowalczyk MS, Tirosh I, Heckl D, Rao TN, Dixit A, Haas BJ, et al. Single-cell RNA-seq reveals changes in cell cycle and differentiation programs upon aging of hematopoietic stem cells. Genome Res. 2015;25(12):1860-72.
12. Cheroni C, Trattaro S, Caporale N, López-Tobón A, Tenderini E, Sebastiani S, et al. Benchmarking brain organoid recapitulation of fetal corticogenesis. Transl Psychiatry. 2022;12(1):520.
13. Frisa PS, Jacobberger JW. Cell cycle-related cyclin b1 quantification. PLoS One. 2009;4(9):e7064